rdgBbeta, CG17818 gene product from transcript CG17818-RA (Drosophila melanogaster)

Lipid-related gene in the LIPID MAPS Proteome Database (LMP008881). Gene ID 37011. UniProt Q9U9P7.

Synonyms: BcDNA.LD14189; BcDNA:LD14189; CG17818; Dmel\CG17818; DrdgBbeta; RdgB-beta; RdgBbeta
Alternate names: CG17818-PA; rdgBbeta; rdgBbeta-PA
Map Location: 54D6-54D6
Function: Phosphatidylinositol transfer proteins mediate the monomeric transport of lipids by shielding a lipid from the aqueous environment and binding the lipid in a hydrophobic cavity. {ECO:0000250}.
Similarity: Belongs to the PtdIns transfer protein family. PI transfer class IIB subfamily. {ECO:0000305}.
GO function: lipid binding (IEA); phosphatidylinositol transporter activity (ISS)
GO process: phospholipid transport (ISS); signal transduction (ISS)
GO component: cytoplasm (ISS)
Domains: Phosphatidylinositol transfer protein; START-like domain